Pathway figure: WNT Signaling in Lung Repair and Regeneration
Paper: WNT Signaling in Lung Repair and Regeneration. Ahmed A. Raslan, et al. Mol Cells. 2020 Sep 30;43(9):774-783. PMC7528681, F1
Possible Homo sapiens genes, matched automatically to the figure's text: RNF43, ZNRF3, LRP6, LRP5, APC, CTNNB1, RAC1, RHOA, CDC42, JUN, NLK

Caption: Canonical (A) and non-canonical (B) WNT signaling pathways are shown. Both WNT and RSPO ligands synergistically act to generate a maximum activation in canonical WNT signaling. WNT, wingless-type MMTV integration site family; LRP5/6, low density lipoprotein receptor-related protein 5/6; FZD, frizzled; RNF43, ring finger protein 43; ZNRF3, zinc and ring finger 3; LGR, leucine-rich repeat containing G protein-coupled receptor; AXIN, axis inhibition protein; CK1, casein kinase 1; APC, adenomatous polyposis coli; DVL, dishevelled; GSK-3β, glycogen synthase kinase 3 beta; TCF, T-cell factor; RSPO, R-spondin; ROR, retinoic acid-related orphan receptors; RYK, receptor tyrosine kinases; PLC, phospholipase C; PKC, protein kinase C; CDC42, cell division cycle 42; CaN, calcineurin; NFAT, nuclear factor of activated T cells; CaMKII, calcium/calmodulin-dependent protein kinase II; TAK1, TGF-beta-activated kinase 1; NLK, Nemo-like kinase; RAC1, Rac family small GTPase 1; JNK, c-Jun N-terminal kinase; RhoA, ras homolog family member A; ROCK, Rho-associated coiled-coil containing protein kinase.
